Regulated entity: NHS
Type: protein
Organism: Homo sapiens
Identifier: Q6T4R5
Protein name: Actin remodeling regulator NHS

Curated causal relations that act on it:
BRK1 (Protein BRICK1) up-regulates the activity of NHS by binding.
  Evidence (PMID 20332100; Homo sapiens): We show that the WHD of NHS interacts with the Abi family of proteins, HSPC300, Nap1 and Sra1, and is important for the localization of NHS to the leading edge.

CYFIP1 (Cytoplasmic FMR1-interacting protein 1) up-regulates the activity of NHS by binding.
  Evidence (PMID 20332100; Homo sapiens): We show that the WHD of NHS interacts with the Abi family of proteins, HSPC300, Nap1 and Sra1, and is important for the localization of NHS to the leading edge.

NCKAP1 (Nck-associated protein 1) up-regulates the activity of NHS by binding.
  Evidence (PMID 20332100; Homo sapiens): We show that the WHD of NHS interacts with the Abi family of proteins, HSPC300, Nap1 and Sra1, and is important for the localization of NHS to the leading edge.

TJP1 (Tight junction protein 1) up-regulates the activity of NHS by binding.
  Evidence (PMID 19447104; Mus musculus): NHS-A is a novel interactor of ZO-1 and is expected to have a role at tight junctions. Its recruitment to these junctions is dependent upon their assembly.